Organism: Homo sapiens
Category: Metabolic

Description:
Metabolites of Tetrabenazine are predicted with biotransformer.

Proteins:
Cytochrome P450 3A4 (CYP3A4, P08684)

Compounds and other labels in the diagram:
Liver; Tetrabenazine

References:
PMID 35536252

Pathway: Tetrabenazine Predicted Metabolism Pathway (PW176409)